Automatic matches of the figure's words to Homo sapiens gene names (unchecked): STAT3, JAK2, CXCL14
Automatic matches of the figure's words to Mus musculus gene names (unchecked): Stat3, Jak2, Cxcl14

Caption: A diagram for the molecular mechanism. CXCL14 inhibits neuronal recovery in the injured spinal cords by activating the JAK2/STAT3 signaling pathway. MiR-34c negatively regulates CXCL14 expression, thus promoting neuronal recovery in rats with SCI. CXCL14: C-X-C motif ligand 14; JAK2/STAT3STAT3: Janus activated kinase2/signal transducer and activator of transcription-3; miR-34c: microRNA-34c; SCI: Spinal cord injury.
Paper: MicroRNA-34c promotes neuronal recovery in rats with spinal cord injury through the C-X-C motif ligand 14/Janus kinase 2/signal transducer and activator of transcription-3 axis. Juan Shen, et al. Chin Med J (Engl). 2020 Sep 20;133(18):2177-2185. PMC7508434, F5
Pathway figure: Diagram for the molecular mechanism
